Apoptosis
KEGG network variation map nt06524, Homo sapiens
Category: Pathway view; Cellular processes

## Members
  Extrinsic apoptotic pathway (N00145): TNF -> TNFRSF1A -> (RIPK1+TRADD+TRAF2/5) -> FADD -> CASP8 -> (CASP3,CASP7)
  HCV NS5A to extrinsic apoptotic pathway (N00524): NS5A -| TRADD
  Escherichia NleB1 to crosstalk between extrinsic and intrinsic apoptotic pathways (N00936): NleB1 -| FADD
  HCV core to extrinsic apoptotic pathway (N00528): Core -> CFLAR -| CASP8
  HPV E6 to extrinsic apoptotic pathway (N00352): E6 -| CASP8
  HSV ICP6 to extrinsic apoptotic pathway (N00579): ICP6 -| CASP8
  Escherichia NleF to extrinsic apoptotic pathway (N00937): NleF -| CASP8
  Crosstalk between extrinsic and intrinsic apoptotic pathways (N00146): (FASLG,TNFSF10) -> (FAS,TNFRSF10B) -> FADD -> (CASP8,CASP10) -> BID -> (BAX,BAK1) -> CYCS == APAF1 -> CASP9 -> (CASP3,CASP7)
  HIV Tat/Nef to crosstalk between extrinsic and intrinsic apoptotic pathways (N00448): (Tat,Nef) -> FASLG
  HCV Core to crosstalk between extrinsic and intrinsic apoptotic pathways (N00527): Core -> FAS
  HCMV UL36 to crosstalk between extrinsic and intrinsic apoptotic pathways (N00425): UL36 -| CASP8
  KSHV vFLIP to crosstalk between extrinsic and intrinsic apoptotic pathways (N00166): vFLIP -| CASP8P3
  HCV NS3 to crosstalk between extrinsic and intrinsic apoptotic pathways (N00526): NS3 -> CASP8
  EBV BHRF1 to crosstalk between extrinsic and intrinsic apoptotic pathways (N00477): BHRF1 -| BID
  KSHV vBCL2 to crosstalk between extrinsic and intrinsic apoptotic pathways (N00164): vBCL2 -| (BAX,BAK1)
  HCMV UL37x1 to crosstalk between extrinsic and intrinsic apoptotic pathways (N00426): UL37x1 -| BAX
  HBV HBx to Crosstalk between extrinsic and intrinsic apoptotic pathways (N00534): X -> BAX
  Shigella FimA to crosstalk between extrinsic and intrinsic apoptotic pathways (N00950): FimA -> VDAC1 == HK -| BAX
  KSHV vIAP to crosstalk between extrinsic and intrinsic apoptotic pathways (N00165): vIAP -| CASP3
  HSV ICP0 to crosstalk between extrinsic and intrinsic apoptotic pathways (N00580): ICP0 -> CASP3
  Intrinsic apoptotic pathway (N00098): (PMAIP1,BBC3,BAD,BCL2L11) -| (BCL2,BCL2L1) -| (BAX,BAK1) -> CYCS == APAF1 -> CASP9 -> (CASP3,CASP7)
  EBV EBNA3C to intrinsic apoptotic pathway (N00262): EBNA3C -| BCL2L11
  HSV US3 to intrinsic apoptotic pathway (N00585): US3 -| BAD
  HIV Nef to intrinsic apoptotic pathway (N00452): Nef -| BAD
  EBV BHRF1 to intrinsic apoptotic pathway (N00475): BHRF1 -> BCL2
  HIV Vpr to intrinsic apoptotic pathway (N00453): Vpr -> BCL2
  HPV E6 to intrinsic apoptotic pathway (N00383): (E6+UBE3A) -| BAK1
  HIV Tat to intrinsic apoptotic pathway (N00450): Tat -> BAX
  Escherichia NleH to intrinsic apoptotic pathway (N00938): NleH -> TMBIM6 -| BAX
  IAV PB1-F2 to intrinsic apoptotic pathway (N00745): PB1F2 == (VDAC1+SLC25A6) -> CYCS
  Escherichia EspF to intrinsic apoptotic pathway (N00939): EspF -| ABCF2 -| CASP9
  FAS-JNK signaling pathway (N01056): FASLG -> FAS -> (DAXX+ASK1) -> JNK

## Cross-references
  PATH: hsa04210
